DBI (Homo sapiens): relations recorded in PhosphoSitePlus

DBI has its phosphorylation controlled by PRKAA1 [PMID 36280213].